smyd4 (ZFIN:ZDB-GENE-060929-248)
GO-CAM causal activity model. Organism: Danio rerio.

Annotated activities:
- smyd4 has histone H3K4 methyltransferase activity [PMID 30110327]
- smyd4 has histone deacetylase activity [PMID 30110327]
- smyd4 acts causally upstream of or within determination of heart left/right asymmetry [PMID 30110327]
- smyd4 acts causally upstream of or within heart looping [PMID 30110327]
- smyd4 acts causally upstream of or within heart morphogenesis [PMID 30110327]